YMR050C (SGD:S000004653)
Organism: Saccharomyces cerevisiae S288C
Type: Gene Ontology causal activity model

Annotated activities:
- YMR050C has DNA-directed DNA polymerase activity [PMID 9582191]
- YMR050C has RNA binding [PMID 9582191]
- YMR050C has RNA nuclease activity [PMID 9582191]
- YMR050C has RNA-directed DNA polymerase activity [PMID 9582191]
- YMR050C acts in retrotransposition [PMID 9582191]
- YMR050C has peptidase activity [PMID 9582191]
- YMR050C has zinc ion binding [PMID 30358795]
Other statements:
- YMR050C (located in nucleus) [PMID 9448009]
- YMR050C (located in retrotransposon nucleocapsid) [PMID 9582191]